Thermodynamics of the reactions of shikimate dehydrogenase (EC 1.1.1.25), NIST TECRDB

shikimate(aq) + NADP(aq) = 3-dehydroshikimate(aq) + NADPH(aq)
  Yaniv H.; Gilvarg C.; J. Biol. Chem.; 213 787 (1955). Method: spectrophotometry. Buffer: Tris (0.067 mol dm-3).
  - K' 0.0361, T 303.15 K, pH 7, rating B
  - K' 0.175, T 303.15 K, pH 7.9, rating B
shikimate(aq) + NADP(aq) = 3-dehydroshikimate(aq) + NADPH(aq)
  Balinsky D.; Dennis A.W.; Methods Enzymol.; 17A 354 (1970). Method: spectrophotometry.
  - K' 0.097, T 298.15 K, pH 7.6, rating C
shikimate(aq) + NADP(aq) = 3-dehydroshikimate(aq) + NADPH(aq)
  Davis B.D.; Gilvarg C.; Mitsuhashi S.; Methods Enzymol.; 2 300 (1955). Method: enzymatic assay and spectrophotometry. Buffer: Tris + HCl.
  - K' 0.18, T 303.15 K, pH 7.8, rating C
  - K' 0.036, T 303.15 K, pH 7, rating C